Ligand: MM-111
Type: antibody

Targets:
- erb-b2 receptor tyrosine kinase 2 [ERBB2] (antibody, binding, selective; pKd 9.5; human; PMID 22248472)
- erb-b2 receptor tyrosine kinase 3 [ERBB3] (antibody, binding, selective; pKd 7.8; human; PMID 22248472)